Organism: Homo sapiens
Source: CancerGeneCensus, chr band

Members (3):
- CREB3L1, DDB2, EXT2

Category: 11p11.2